Reaction: water (CHEBI:15377) + thiamine(1+) triphosphate(4-) (CHEBI:58938) => hydrogenphosphate (CHEBI:43474) + thiamine(1+) diphosphate(3-) (CHEBI:58937) + hydron (CHEBI:15378)

Catalytic residues:
- Glu55 (Glu55 in PDB 3shd chain I, CATH 3.90.79.10): metal ligand
- Glu51 (Glu51 in PDB 3shd chain I, CATH 3.90.79.10): metal ligand
- Glu23 (Glu23 in PDB 3shd chain I, CATH 3.90.79.10): electrostatic stabiliser
- Arg119 (Arg119 in PDB 3shd chain I, CATH 3.90.79.10): electrostatic stabiliser

Mechanism proposal 1 (rating 3 of 3): The divalent metal ions (here represented as Mg2+) lower the pKa of water to 5.2 and allow a hydroxide to form and attack a phosphate molecule. Glu23 and Arg119 stabilise the charges on the phosphates of the substrate. Although the EC:3.6.1.28 only shows one hydrolysis reaction (to form thiamine diphosphate) the mechanism depicted shows a second hydrolysis reaction to form thiamine monophosphate, which is the real product of this enzyme reaction.
Step 1. The Mg2+ ions lower the pKa of water to allow a hydroxide to form and attack the terminal phosphate group. Glu23 and Arg119 stabilise the charges on the substrates phosphates.
Step 2. A second hydroxide binds the two metal ion and the reaction is repeated, this time on the Beta phosphate, which leads to the formation of thiamine phosphate.
Chemical components: overall reactant used, hydrolysis, overall product formed, bimolecular nucleophilic substitution
References: (PMID:16766526); doi:https://doi.org/10.1107/S1399004714002570

The enzyme is Nudix hydrolase (YmfB) (EC 3.6.1.28), M-CSA entry 988. Reference protein: nudJ (A1AA28) of Escherichia coli O1:K1 / APEC.
Nudix hydrolases are enzymes that turn triphosphate nucleotides into monophosphate nucleotides in a stepwise manner which is crucial for the metabolism of thiamine pyrophosphate and important for several metabolic processes. In addition, they hydrolyse a wide range of organic pyrophosphates, including nucleotide sugars, dinucleoside polyphosphates, dinucleotide coenzymes and capped RNAs. They do this with a highly conserved 23-amino acid sequence called the Nudix motif. These proteins are present across the natural world from bacteria to humans.
